Organism: Homo sapiens (Human)

Sub-pathway: N-formimidoyl-L-glutamate from L-histidine
Step 1 of 3: Histidine ammonia-lyase, gene HAL, UniProt P42357, EC 4.3.1.3
  L-histidine = trans-urocanate + NH4(+) [RHEA:21232]
  Function: Catalyzes the first reaction in histidine catabolism, the non-oxidative deamination of L-histidine to trans-urocanic.
Step 2 of 3: Urocanate hydratase, gene UROC1, UniProt Q96N76, EC 4.2.1.49
  4-imidazolone-5-propanoate = trans-urocanate + H2O [RHEA:13101] PMID:19304569
  Cofactors: NAD(+)
  Evidence for the pathway: by similarity
Step 3 of 3: Probable imidazolonepropionase, gene AMDHD1, UniProt Q96NU7, EC 3.5.2.7
  4-imidazolone-5-propanoate + H2O = N-formimidoyl-L-glutamate [RHEA:23660]
  Cofactors: Zn(2+), Fe(3+)
  Location: Cytoplasm
  Function: Catalyzes the hydrolytic cleavage of the carbon-nitrogen bond in imidazolone-5-propanoate to form N-formimidoyl-L-glutamate. This reaction represents the third step of the universal histidine degradation pathway. In addition to its metabolic role, functions as a tumor suppressor by promoting TGF-beta signaling. Mechanistically, inhibits ubiquitination and proteasomal degradation of SMAD4, thereby stabilizing the protein. Enhances SMAD2/3 phosphorylation and increases TGF-beta-dependent transcriptional responses. Consequently, promotes apoptosis and induces cell cycle arrest in tumor cells (PubMed:39143229).
  Evidence for the pathway: by similarity

Sub-pathway: L-glutamate from N-formimidoyl-L-glutamate (transferase route)
Step 1 of 1: Formimidoyltransferase-cyclodeaminase, gene FTCD, UniProt O95954, EC 2.1.2.5, 4.3.1.4
  N-formimidoyl-L-glutamate + (6S)-5,6,7,8-tetrahydrofolate => 5-formimidoyltetrahydrofolate + L-glutamate [RHEA:15097] PMID:12815595
  5-formimidoyltetrahydrofolate + 2 H(+) => (6R)-5,10-methenyltetrahydrofolate + NH4(+) [RHEA:22736]
  Location: Cytoplasm, cytosol. Golgi apparatus. Cytoplasm, cytoskeleton, microtubule organizing center, centrosome, centriole
  Function: Folate-dependent enzyme, that displays both transferase and deaminase activity. Serves to channel one-carbon units from formiminoglutamate to the folate pool.
  Function: Binds and promotes bundling of vimentin filaments originating from the Golgi.
  Evidence for the pathway: experimental (PMID:12815595)

Pathway: L-histidine degradation into L-glutamate (amino-acid degradation) in Homo sapiens (Human).
